Curated chemical-gene interactions, Comparative Toxicogenomics Database
Organism: Rattus norvegicus

The compound results in increased expression of mRNA:
- Abhd17c, Actc1, Adnp, Aimp2, Arl6ip5, Atp5pb, Azin1, C3, Calu, Ca3, Cd151, Cd200, Chsy1, Col1a2, Ctdnep1, Ctsl, Ctss, Cycs, Dtymk, Eef1g, Egfr, Fam133b, Fn1, Gar1, Gdi2, H19, Hdac2, Herc2, Hnrnpa3, Igf2, Klhl41, Lgals1, Lgals3, Luc7l2, Luc7l3, Mcl1, Mrc1, Myl1, Myl11, Myog, Naca, Nedd4, Olr1, Pdlim5, Pgam5, Psmb4, Psmd11, Ptges3, Rap1b, Rap1gds1, Rbbp7, Rpl27, Rpl30, Rplp0, Rtn4, Samd4b, Sdc2, Sec24d, Serbp1, Slc39a1, Ssx2ip, Tcea1, Tm6sf1, Tnnt2, Tpi1, Usp9x, Vim, Zeb2 (PMID 21086188)
- Actn2, Anapc4, Atf3, Ccna2, Ccnb1, Ccnb2, Cdc20, Cdk1, Fos, Hmox1, Myl2, Myl9, Top2a, Wnt7a (PMID 24952340)
- Mir222 (PMID 23447020)

The compound results in decreased expression of mRNA:
- Cdkn1a, Cdkn1c, Frzb, Il4r, Mapk3, Nfat5, Nfatc4, Ptgs1, Rela, Src, Tcf7l1, Tgfb1, Tgfb1i1, Tp53, Wnt2, Wnt5b, Wnt9a, Xiap (PMID 24952340)
- Arpc4, Eif3h, Etv5, HBA1, Hba-a2, Hbb-b1, Lyz2, Pdia6, Ppp1r9b, Rab3ip, Scgb1a1, Sftpc, Slpi (PMID 21086188)
- Cdkn2a, Rarb, Rassf1 (PMID 21565688)

The compound affects the expression of mRNA:
- Acta2, Actc1, Actg2, Igf1r, Il2rg, Il7r, Lef1, Nfkb2, Prkcb, Ptgs2, Tcrb (PMID 24952340)

The compound results in increased methylation of gene:
- Cdkn2a, Rarb, Rassf1 (PMID 21565688)

The compound results in decreased expression of:
- Cdkn1b, Cdkn1c (PMID 23447020)

Compound: nickel subsulfide (MeSH C017557)
